Curated lipid reactions of one Mycobacterium tuberculosis H37Rv enzyme (SwissLipids):

1. H2O + butanoate ester => aliphatic alcohol + H+ + butyrate (RHEA:47349)
2. octanoate ester + H2O => aliphatic alcohol + H+ + octanoate (RHEA:47357)
3. decanoate ester + H2O => decanoate + aliphatic alcohol + H+ (RHEA:47361)
4. H2O + dodecanoate ester => H+ + aliphatic alcohol + dodecanoate (RHEA:47365)
5. H2O + tetradecanoate ester => tetradecanoate + H+ + aliphatic alcohol (RHEA:47389)
6. hexadecanoate ester + H2O => hexadecanoate + H+ + aliphatic alcohol (RHEA:47393)
7. octadecanoate ester + H2O => octadecanoate + aliphatic alcohol + H+ (RHEA:47397)

The entry described above is lipV (Lipase LipV, L0TC47), Mycobacterium tuberculosis H37Rv.